# high mobility group box 1
Class: protein
Family: High Mobility Group (HMG) proteins
Genes: human HMGB1; mouse Hmgb1; rat Hmgb1

Ligands:
1. Approved drug: methotrexate (inhibitor, inhibition; pKd 7.6; human; PMID 29268019)
2. 3-AESA (inhibitor, inhibition; pKd 8.8; human; PMID 29268019)